EC 2.8.3.5: 3-oxoacid CoA-transferase (BRENDA) (part 2 of 3)

kcat:
- 1250 s-1 for acetoacetyl-CoA (pH 8.1, 21-22°C, wild-type enzyme); Sus scrofa [Tammam 2007]
- 35 s-1 for acetoacetate (pH 8.1, 21-22°C, mutant C196S); Sus scrofa [Tammam 2007]
- 37.3 s-1 for succinyl-CoA (pH 8.1); Sus scrofa [Hersh 1967]
- 58.3 s-1 for acetoacetyl-CoA (pH 8.1, 21-22°C, mutant C196S); Sus scrofa [Tammam 2007]
- 816.7 s-1 for acetoacetyl-CoA (pH 8.1, 21-22°C, mutant C28S); Sus scrofa [Tammam 2007]
- 9.17 s-1 for acetoacetate (pH 8.1, 21-22°C, mutant C28S); Sus scrofa [Tammam 2007]
- 933 s-1 for acetoacetyl-CoA (pH 8.1); Sus scrofa [Hersh 1967]
- 98.3 s-1 for acetoacetate (pH 8.1, 21-22°C, wild-type enzyme); Sus scrofa [Tammam 2007]

Specific activity:
- mutant T435N shows 20% of wild type activity at 39.5°C, 25% at 37°C, and 50% at 30°C; Homo sapiens [Fukao 2004]
- when expressed per gram of gastrocnemius muscle, activity is decreased by 32% in sedentary diabetic rats compared with their sedentary counterparts, physical training increases the activity by 88% in nondiabetic rats and by 148% in diabetic rats, when expressed per total gastrocnemius muscle, activity is decreased by 61% in sedentary diabetic rats compared with their sedentary counterparts, physical training increases the activity by 66% in nondiabetic rats and by 150% in diabetic rats; Rattus norvegicus [El Midaoui 2005]
- 0.00003 µmol/min/mg (diabetic pancreatic islets); Homo sapiens [MacDonald 2009]
- 0.0005 µmol/min/mg (fibroblast extract, patient with enzyme deficiency); Homo sapiens [Berry 2001]
- 0.0038 µmol/min/mg (nondiabetic pancreatic islets); Homo sapiens [MacDonald 2009]
- 1.164 µmol/min/mg; Helicobacter pylori [Corthesy-Theulaz 1997]
- 10.9 µmol/min/mg (heart); Rattus norvegicus [Fenselau 1975]
- 145 µmol/min/mg; Sus scrofa [Edwards 1973]
- 15.6 µmol/min/mg (brain); Rattus norvegicus [Fenselau 1975]
- 150 µmol/min/mg; Rattus norvegicus [Haney 1984]
- 161 µmol/min/mg; Rattus norvegicus [Russell 1982]
- 180 µmol/min/mg; Ovis aries [Sharp 1983]
- 19.5 µmol/min/mg (skeletal muscle); Rattus norvegicus [Fenselau 1975]
- 2.88 µmol/min/mg; Rattus norvegicus [Fenselau 1974c]
- 200 µmol/min/mg; Ovis aries [Sharp 1978]
- 22.4 µmol/min/mg (C196S mutant); Sus scrofa [Tammam 2007]
- 22.4 µmol/min/mg (purified recombinant mutant C196S); Sus scrofa [Tammam 2007]
- 225.8 µmol/min/mg; Sus scrofa [Lloyd 2001]
- 24.1 µmol/min/mg (kidney); Rattus norvegicus [Fenselau 1975]
- 25.2 µmol/min/mg (purified recombinant wild-type enzyme); Sus scrofa [Tammam 2007]
- 25.2 µmol/min/mg (wild-type SCOT); Sus scrofa [Tammam 2007]
- 280 µmol/min/mg; Sus scrofa [Kindman 1981]
- 3 µmol/min/mg; Sus scrofa [Hersh 1967]
- 3.9-4.5 µmol/min/mg; Sus scrofa [White 1976]
- 6 µmol/min/mg (C28A mutant, similar to C28S mutant); Sus scrofa [Tammam 2007]
- 7.1 µmol/min/mg (C28S mutant, 3.6times lower than wild-type enzyme); Sus scrofa [Tammam 2007]
- 7.1 µmol/min/mg (purified recombinant mutant C28S); Sus scrofa [Tammam 2007]

Function:
- low enzyme expression is correlated with diabetis type 2; Homo sapiens [MacDonald 2009]
- malfunction (insulinoma cell lines with more than 70% knockdown of enzyme activity shows more than 70% reduction in glucose- or methyl succinate-plus-beta-hydroxybutyrate-stimulated insulin release); Rattus norvegicus [Hasan 2010]
- malfunction (loss of succinyl-CoA:3-ketoacid CoA transferase protein in aged rats may attenuate the capacity of kidney mitochondria to utilize ketone bodies for energy production); Rattus norvegicus [Bregere 2009]
- malfunction (overexpression of OXCT1 enhances sensitivity to cisplatin in the SK-OV-3 OC cell line); Homo sapiens [Yang 2018]
- malfunction (succinyl-CoA:3-ketoacid CoA transferase deficiency is an inborn error of ketone body metabolism and causes episodic ketoacidosis); Homo sapiens [Fukao 2011]
- metabolism (SCOT is a key enzyme involved in ketone body metabolism); Homo sapiens [Skinner 2009]
- metabolism (SCOT is a rate-limiting enzyme in the degradation of ketone bodies); Rattus norvegicus [Bregere 2009]
- physiological function (3-oxoacid-CoA transferase 1 (OXCT1) is a homodimeric mitochondrial matrix enzyme that serves a central role in extrahepatic ketone body catabolism (ketone bodies to acetyl-CoA to mitochondrial tricarboxylic acid cycle entrance). OXCT1 overexpression in a cisplatin-resistant cell line improves sensitivity to cisplatin. Natural sensitivity to cisplatin is observed in the eight human ovarian cell lines SK-OV-3, PA-1, Caov-3, TOV-21 G, TOV-112D, OV-90, OVCAR-3 and A2780); Homo sapiens [Yang 2018]
- physiological function (loss of SCOT protein in the aged rats may attenuate the capacity of kidney mitochondria to utilize ketone bodies for energy production); Rattus norvegicus [Bregere 2009]
- physiological function (role of SCOT in insulin secretion); Homo sapiens [MacDonald 2009]

Expression:
- down-regulated (OXCT1 expression is suppressed by DNA methylation in the cisplatin-resistant group); Homo sapiens [Yang 2018]
- down-regulated (between 4 and 24 months of age, the amount of the enzyme protein and catalytic activity decrease by 55% and 45%, respectively); Rattus norvegicus [Bregere 2009]
- down-regulated (the enzyme catalytic activity is significantly reduced in the hearts of diabetic wild type diabetic mice at weeks 4-12 postinduction, with the lowest level observed at week 4 postinduction); Mus musculus [Cong 2013]

Localisation:
- subcellular distribution; Rattus norvegicus [Fenselau 1974a]
- mitochondrial matrix; Homo sapiens [Yang 2018]
- mitochondrion; Sus scrofa, Rattus norvegicus, Mus musculus, Homo sapiens [Lin 1992, Russell 1982, Hanson 1981, Haney 1984, Fenselau 1974c, Rochet 1994, Tanaka 2002, Turko 2001, Ohnuki 2005, Tammam 2007, MacDonald 2009, Bregere 2009, Bregere 2008, Hasan 2010, Cong 2013, Shafqat 2013]
- mitochondrion (predominantly); Rattus norvegicus [Fenselau 1974a]
- mitochondrion (rat heart mitochondria at 4, 13, 19, and 24 months of age); Rattus norvegicus [Rebrin 2007]
- mitochondrion (the enzyme is a mitochondrial homodimer); Homo sapiens [Fukao 2007]

Source tissue:
- distribution in gastro-intestinal tract; Rattus norvegicus [Hanson 1981]
- no activity in testis and liver; Rattus norvegicus [Rebrin 2007]
- A-2780 cell; Homo sapiens [Yang 2018]
- blood platelet; Homo sapiens [Fukao 2011]
- brain; Rattus norvegicus, Sus scrofa, Ovis aries [Fenselau 1974a, Russell 1982, Fenselau 1974b, Fenselau 1975, Haney 1984, Sharp 1978, Marcondes 2001, Rebrin 2007]
- brain (thalamus, hypothalamus and pons, mRNA expression in the subiculum, the pyramidal cell layer of cornus ammonis and the granular cell layer of dentate gyrus, mRNA expression is discretely focussed in a cortex-side layer of Purkinje cells, streptozotocin-induced diabetes does not change the localization profile of SCOT mRNA); Rattus norvegicus [Ohnuki 2005]
- C6 glioma cell (glioma C6 cell line); Rattus norvegicus [Haney 1984]
- CAOV-3 cell; Homo sapiens [Yang 2018]
- cell culture; Mus musculus, Rattus norvegicus [Haney 1984]
- Chang cell; Homo sapiens [Orii 2008]
- fibroblast; Homo sapiens [Berry 2001, Kassovska-Bratinova 1996, Song 1997, Song 1998, Yamada 2007]
- fibroblast (from foreskin); Homo sapiens [Skinner 2009]
- fibroblast (of mutant enzyme R268H); Homo sapiens [Fukao 2007]
- gastrocnemius; Rattus norvegicus [El Midaoui 2005]
- germ cell; Mus musculus [Koga 2000]
- heart; Sus scrofa, Rattus norvegicus, Ovis aries, Homo sapiens, Mus musculus [Hersh 1967, Edwards 1973, White 1976, Kindman 1981, Lin 1992, Fenselau 1974b, Fenselau 1975, Fenselau 1974c, Sharp 1978, Kassovska-Bratinova 1996, Lloyd 2001, Marcondes 2001, Rochet 1994, Rochet 2000, Rochet 1997, Turko 2001, Whitty 1995, Tammam 2007, Rebrin 2007, Bregere 2008, Coker 2010, Fraser 2010, Cong 2013]
- HeLa cell; Homo sapiens [Orii 2008]
- hepatoma cell line (H1e human hepatoma cell line, but no detection in normal hepatocytes, HepG2 hepatoma cells and liver tissues); Homo sapiens [Orii 2008]
- HFF-1 cell; Homo sapiens [Skinner 2009]
- hindlimb (skeletal muscle); Rattus norvegicus [Rebrin 2007]
- intestine (duodenum, jejunum, ileum, caecum, colon, muscle); Rattus norvegicus [Hanson 1981]
- kidney; Rattus norvegicus, Sus scrofa, Ovis aries [Fenselau 1974a, Fenselau 1974b, Fenselau 1975, Sharp 1978, Sharp 1983, Marcondes 2001, Rebrin 2007, Bregere 2009]
- kidney (age-related decreases in SCOT protein amount and catalytic activity: between 4 and 24 months of age, the amounts of SCOT protein and catalytic activity decrease by 55 and 45%, respectively); Rattus norvegicus [Bregere 2009]
- leukocyte; Homo sapiens [Kassovska-Bratinova 1996]
- liver; Gallus gallus, Mus musculus, Rattus norvegicus, Oryctolagus cuniculus, Oncorhynchus mykiss, Columba livia, Scyliorhinus canicula, Dicentrarchus labrax, Pleuronectes platessa, Raja clavata, Clupea harengus, Lacerta viridis, Scomber scombrus [Zammit 1979, Fenselau 1974a]
- lung; Rattus norvegicus [Rebrin 2007]
- lymphocyte; Homo sapiens [Song 1997, Fukao 2011]
- myocardium; Sus scrofa [Rochet 1994]
- Neuro-2a cell (neuroblastoma N2a cell line); Mus musculus [Haney 1984]
- neuroblastoma cell (decreased expression of SCOT protein, neuroblastoma cells are unable to use ketone bodies as an energy source); Homo sapiens [Skinner 2009]
- OV-90 cell; Homo sapiens [Yang 2018]
- ovary cancer cell; Homo sapiens [Yang 2018]
- OVCAR-3 cell; Homo sapiens [Yang 2018]
- PA-1 cell; Homo sapiens [Yang 2018]
- pancreatic islet; Rattus norvegicus [Hasan 2010]
- pancreatic islet (of healthy individuals and of type 2 diabetes patients: decreased activity by 92% in the diabetic compared with the non-diabetic islets); Homo sapiens [MacDonald 2009]
- SK-N-AS cell (decreased expression of SCOT protein, neuroblastoma cells are unable to use ketone bodies as an energy source); Homo sapiens [Skinner 2009]
- skeletal muscle; Rattus norvegicus [Fenselau 1974a, Fenselau 1974b, Fenselau 1975, Marcondes 2001, El Midaoui 2005]
- skeletal muscle (of hind limb); Rattus norvegicus [Rebrin 2007]
- SKOV-3 cell; Homo sapiens [Yang 2018]
- spermatid; Mus musculus [Koga 2000]
- spermatozoon (midpiece of ejaculated spermatozoa where mitochondria exist); Homo sapiens [Tanaka 2002]
- spleen; Rattus norvegicus [Rebrin 2007]
- stomach (glandular mucosa); Rattus norvegicus [Hanson 1981]
- TOV-112D cell; Homo sapiens [Yang 2018]
- TOV-21G cell; Homo sapiens [Yang 2018]

Post-translational modification:
- basal nitration only detectable in heart and kidney, nitration in heart occurs after streptozotocin-treatment; Rattus norvegicus [Turko 2001]
- nitrification of tyrosine residues leads to inhibition of enzyme activity in inflammatory conditions; Rattus norvegicus [Marcondes 2001]
- the enzyme is a target for nitration, tryptophan 372, rather than a tyrosine residue, is the actual site of simultaneous additions of nitro and hydroxy groups, impact on enzyme activity, mass spectrometric analysis, overview; Rattus norvegicus [Bregere 2009]
- glycoprotein (contains galactose, glucose, total sugar content: 1.6%); Sus scrofa [White 1976]
- nitrosylation (diabetes is associated with a higher nitrosylation degree of tyrosine 76 and tyrosine374); Mus musculus [Cong 2013]
- proteolytic modification (SCOT autolytic fragmentation, autocatalytic cleavage of the protein at its active site, glutamate 303, under specific conditions); Rattus norvegicus [Bregere 2008]
- side-chain modification (structural modification, involving the addition of nitro and hydroxy groups to tryptophan, of the mitochondrial protein, mass spectrometric analysis, overview); Rattus norvegicus [Bregere 2008]

Variants:
- identification of point mutation leading to enzyme inactivation, and deficiency causing severe ketoacidosis in vivo, some mutations lead to highly reduced mRNA and enzyme levels, overview; Homo sapiens [Yamada 2007]
- mutant with deletion of amino acid residues 249-254 shows no altered kinetic values; Sus scrofa [Rochet 2000]
- sensitization of cells to cisplatin following overexpression of OXCT1 , overexpression of OXCT1 enhances sensitivity to cisplatin, one of the most effective broad-spectrum anticancer drugs, in the SK-OV-3 OC ovarian cancer cell line. Overexpression of OXCT1 significantly decreases the IC50 for cisplatin by about 21% compared with EGFP-transfected control cells; Homo sapiens [Yang 2018]
- A215V (the mutation is associated with succinyl-CoA:3-ketoacid CoA transferase deficiency); Homo sapiens [Shafqat 2013]
- A215V (the mutation is associated with succinyl-CoA:3-ketoacid CoA transferase deficiency and retains 3.5% residual activity); Homo sapiens [Fukao 2011]
- C129S (like wild-type SCOT rapid modification in the presence of acyl-CoA substrates); Sus scrofa [Tammam 2007]
- C196S (site-directed mutagenesis, the mutant protein is modified rapidly in the presence of acyl-CoA substrates in analogy to the wild-type enzyme); Sus scrofa [Tammam 2007]
- C196S (specific activity similar to wild-type SCOT); Sus scrofa [Tammam 2007]
- C28A (specific activity similar to C28S mutant); Sus scrofa [Tammam 2007]
- C28S (site-directed mutagenesis, the mutant protein is modified much more slowly than the wild-type enzyme, indicating that Cys28 is the residue exposed on binding CoA, the specific activity of the C28S mutant protein is unexpectedly lower than that of wild-type SCOT); Sus scrofa [Tammam 2007]
- C28S (slow modification in the presence of acyl-CoA substrates, a chloride ion is bound to one of four active sites in the crystal structure of the C28S mutant protein, mimicking substrate, interacting with Lys329, Asn51, and Asn52); Sus scrofa [Tammam 2007]
- C456F (missense mutation derived from a SCOT-deficient patient, no enzyme activity); Homo sapiens [Song 1998]
- C456F (no activity); Homo sapiens [Fukao 2004]
- C456F (the mutation is associated with succinyl-CoA:3-ketoacid CoA transferase deficiency); Homo sapiens [Shafqat 2013]
- DELTA249-254 (delta-SCOT, deletion mutant, residues 249-254 are removed); Sus scrofa [Coros 2004]
- E273X (the mutation is associated with succinyl-CoA:3-ketoacid CoA transferase deficiency); Homo sapiens [Fukao 2011, Shafqat 2013]
- G219E (the mutation is associated with succinyl-CoA:3-ketoacid CoA transferase deficiency); Homo sapiens [Shafqat 2013]
- G324E (the mutation is associated with succinyl-CoA:3-ketoacid CoA transferase deficiency); Homo sapiens [Shafqat 2013]
- L327P (the mutation is associated with succinyl-CoA:3-ketoacid CoA transferase deficiency); Homo sapiens [Shafqat 2013]
- L327P (the mutation is associated with succinyl-CoA:3-ketoacid CoA transferase deficiency and retains 4.7% residual activity); Homo sapiens [Fukao 2011]
- L429F (the mutation is associated with succinyl-CoA:3-ketoacid CoA transferase deficiency); Homo sapiens [Shafqat 2013]
- M388V (the mutation is associated with succinyl-CoA:3-ketoacid CoA transferase deficiency); Homo sapiens [Shafqat 2013]
- P262R (the mutation is associated with succinyl-CoA:3-ketoacid CoA transferase deficiency); Homo sapiens [Shafqat 2013]
- R217X (the mutation is associated with succinyl-CoA:3-ketoacid CoA transferase deficiency); Homo sapiens [Shafqat 2013]
- R268C (the mutation is associated with succinyl-CoA:3-ketoacid CoA transferase deficiency); Homo sapiens [Shafqat 2013]
- R268H (DNA mutation in a south african human with SCOT deficiency, detected in fibroblasts); Homo sapiens [Fukao 2007]
- R268H (the mutation is associated with succinyl-CoA:3-ketoacid CoA transferase deficiency); Homo sapiens [Shafqat 2013]
- R38C (the mutation is associated with succinyl-CoA:3-ketoacid CoA transferase deficiency); Homo sapiens [Shafqat 2013]
- R468C (the mutation is associated with succinyl-CoA:3-ketoacid CoA transferase deficiency); Homo sapiens [Shafqat 2013]
- R468C (the mutation is associated with succinyl-CoA:3-ketoacid CoA transferase deficiency and retains 12% and 51% of wild type residual activities at 37 and 30°C, respectively); Homo sapiens [Fukao 2011]
- S226N (the mutation is associated with succinyl-CoA:3-ketoacid CoA transferase deficiency); Homo sapiens [Shafqat 2013]
- S226N (the mutation is associated with succinyl-CoA:3-ketoacid CoA transferase deficiency showing no residual activity); Homo sapiens [Fukao 2011]
- S283X (the mutation is associated with succinyl-CoA:3-ketoacid CoA transferase deficiency); Homo sapiens [Shafqat 2013]
- S405P (the mutation is associated with succinyl-CoA:3-ketoacid CoA transferase deficiency); Homo sapiens [Shafqat 2013]
- S405P (the mutation is associated with succinyl-CoA:3-ketoacid CoA transferase deficiency and retains no residual activity); Homo sapiens [Fukao 2011]
- T435N (retains significant residual SCOT activities); Homo sapiens [Fukao 2004]
- T435N (the mutation is associated with succinyl-CoA:3-ketoacid CoA transferase deficiency); Homo sapiens [Shafqat 2013]
- T58M (missense mutation derived from a SCOT-deficient patient, enzyme is functional); Homo sapiens [Song 1998]
- V112D (the mutation is associated with succinyl-CoA:3-ketoacid CoA transferase deficiency); Homo sapiens [Shafqat 2013]
- V133E (missense mutation derived from a SCOT-deficient patient, no enzyme activity); Homo sapiens [Song 1998]
- V133E (no activity); Homo sapiens [Fukao 2004]
- V133E (the mutation is associated with succinyl-CoA:3-ketoacid CoA transferase deficiency); Homo sapiens [Shafqat 2013]
- V221M (the mutation is associated with succinyl-CoA:3-ketoacid CoA transferase deficiency); Homo sapiens [Shafqat 2013]
- V404F (the mutation is associated with succinyl-CoA:3-ketoacid CoA transferase deficiency); Homo sapiens [Shafqat 2013]
- V404F (the mutation is associated with succinyl-CoA:3-ketoacid CoA transferase deficiency and retains some residual activity); Homo sapiens [Fukao 2011]

Subunits:
- ScoAB subunits, separately expressed and mixed, do not interact effectively resulting in an inactive protein, overview; Bacillus subtilis [Stols 2007]
- x * 58000, SDS-PAGE; Mus musculus [Cong 2013]
- dimer; Sus scrofa [Sharp 1978, Rochet 1997]
- dimer (1 * 26000 + 1* 24000, SDS-PAGE); Helicobacter pylori [Corthesy-Theulaz 1997]
- dimer (2 * 45600, sedimentation equilibrium in 6 M guanidine chloride); Sus scrofa [White 1976]
- dimer (2 * 52000-63000, SDS-PAGE); Sus scrofa [White 1976]
- dimer (2 * 52197, deduced from amino acid sequence); Sus scrofa [Lin 1992]
- dimer (2 * 53000, SDS-PAGE); Rattus norvegicus [Russell 1982]
- dimer (2 * 55000 SDS-PAGE); Sus scrofa [Edwards 1973]
- dimer (2 * 55000-58000, SDS-PAGE); Rattus norvegicus [Fenselau 1975]
- dimer (2 * 56000, SDS-PAGE); Ovis aries [Sharp 1978]
- dimer (2 * 58000, SDS-PAGE); Rattus norvegicus [Bregere 2009]
- dimer (alphabeta, crystallization); Sus scrofa [Coros 2004]
- dimer (enzyme exists as a tetramer and as a dimer, dissociation of the tetramer to the dimer occurs in benign solutions containing high salt concentrations. Full convertion to the homodimeric form occurs during refolding from denaturant at low protein concentrations); Sus scrofa [Rochet 2000]
- dimer (x-ray crystallography); Sus scrofa [Fraser 2010]
- homodimer; Homo sapiens [Yang 2018]
- homodimer (2 * 58000, full-length protein, SDS-PAGE); Rattus norvegicus [Bregere 2009]
- homodimer (extracted from literature); Sus scrofa [Tammam 2007]
- homodimer (x-ray crystallography); Drosophila melanogaster, Homo sapiens [Zhang 2013, Shafqat 2013]
- homotetramer (4 * 52230, calculated from amino acid sequence); Sus scrofa [Coker 2010]
- homotetramer (extracted from literature, homotetramer has an identical specific activity to the homodimer); Sus scrofa [Tammam 2007]
- tetramer (enzyme exists as a tetramer and as a dimer, dissociation of the tetramer to the dimer occurs in benign solutions containing high salt concentrations. Full convertion to the homodimeric form occurs during refolding from denaturant at low protein concentrations); Sus scrofa [Rochet 2000]
- tetramer (orthothrombic crystal form, (alphabeta)2); Sus scrofa [Coros 2004]

Molecular weight:
- amino acid composition; Sus scrofa, Ovis aries [White 1976, Sharp 1978]
- 100000 Da (gel filtration); Rattus norvegicus [Fenselau 1974a]
- 101000 Da (dimeric form, sedimentation equilibrium experiments); Sus scrofa [Rochet 2000]
- 102000 Da (analytical ultracentrifugation); Ovis aries [Sharp 1978]
- 105000 Da (SDS-PAGE after cross-linking with dimethyl dodecanediimidate); Sus scrofa [White 1976]
- 110000 Da (gel filtration); Ovis aries [Sharp 1978]
- 113000 Da (gel filtration); Sus scrofa [Edwards 1973]
- 120000 Da (MALDI-TOF mass spectrometry); Rattus norvegicus [Bregere 2009]
- 120000 Da (SDS-PAGE, immunostaining and Coomassie Blue, dimer); Rattus norvegicus [Rebrin 2007]
- 120000 Da (gel filtration); Rattus norvegicus [Bregere 2009]
- 218000 Da (tetrameric form, sedimentation equilibrium experiments); Sus scrofa [Rochet 2000]
- 26000 Da (1 * 26000 + 1* 24000, SDS-PAGE); Helicobacter pylori [Corthesy-Theulaz 1997]
- 45600 Da (2 * 45600, sedimentation equilibrium in 6 M guanidine chloride); Sus scrofa [White 1976]
- 50000 Da (SDS-PAGE); Mus musculus, Homo sapiens [Koga 2000, Tanaka 2002]
- 52000 Da (SDS-PAGE); Rattus norvegicus, Sus scrofa, Homo sapiens [Marcondes 2001, Rochet 1997, Song 1997]
- 52197 Da (2 * 52197, deduced from amino acid sequence); Sus scrofa [Lin 1992]
- 52200 Da (calculated from nucleotide sequence); Sus scrofa [Lin 1992]
- 52230 Da (4 * 52230, calculated from amino acid sequence); Sus scrofa [Coker 2010]
- 53000 Da (2 * 53000, SDS-PAGE); Rattus norvegicus [Russell 1982]
- 53200 Da (C-terminal domain, sedimentation equilibrium experiments); Sus scrofa [Rochet 1997]
- 53200 Da (N-terminal domain, sedimentation equilibrium experiments); Sus scrofa [Rochet 1997]
- 55000 Da (2 * 55000 SDS-PAGE); Sus scrofa [Edwards 1973]
- 55000 Da (two species with molecular masses close to 55000 Da, both species are enzymatically active, SDS-PAGE); Sus scrofa [Lloyd 2001]
- 56000 Da (2 * 56000, SDS-PAGE); Ovis aries [Sharp 1978]
- 56530 Da (calculated from nucleotide sequence); Mus musculus [Koga 2000]
- 58000 Da (2 * 58000, SDS-PAGE); Rattus norvegicus [Bregere 2009]
- 58000 Da (2 * 58000, full-length protein, SDS-PAGE); Rattus norvegicus [Bregere 2009]
- 58000 Da (subunits 2 * 58000, SDS-PAGE, immunostaining and Coomassie Blue); Rattus norvegicus [Rebrin 2007]
- 58000 Da (x * 58000, SDS-PAGE); Mus musculus [Cong 2013]
- 78000 Da (PAGE); Sus scrofa [White 1976]
- 78000 Da (gel filtration); Sus scrofa [Hersh 1967]
- 80000 Da (gel filtration); Sus scrofa [White 1976]
- 90000 Da (gel filtration); Rattus norvegicus [Russell 1982]
- 915000 Da (sedimentation equilibrium experiments); Sus scrofa [Rochet 1997]
- 92000 Da (sedimentation equilibrium centrifugation); Sus scrofa [White 1976]

References:
[Zammit 1979] Zammit, V.A.; Beis, A.; Newsholme, E.A. The role of 3-oxo acid-CoA transferase in the regulation of ketogenesis in the liver (1979), FEBS Lett., 103, 212-215.
[Hersh 1967] Hersh, L.B.; Jencks, W.P. Coenzyme A transferase. Kinetics and exchange reactions (1967), J. Biol. Chem., 242, 3468-3480.
[Edwards 1973] Edwards, M.R.; Singh, M.; Tubbs, P.K. A simple purification of acetoacetate-succinate CoA-transferase using substrate elution chromatography (1973), FEBS Lett., 37, 155-158.
[White 1976] White, H.; Jencks, W.P. Properties of succinyl-CoA:3-ketoacid coenzyme A transferase (1976), J. Biol. Chem., 251, 1708-1711.
[Kindman 1981] Kindman, L.A.; Jencks, W.P. Modification and inactivation of CoA transferase by 2-nitro-5-(thiocyanato)benzoate (1981), Biochemistry, 20, 5183-5187.
[Lin 1992] Lin, T.; Bridger, W.A. Sequence of a cDNA clone encoding pig heart mitochondrial CoA transferase (1992), J. Biol. Chem., 267, 975-978.
[Fenselau 1974a] Fenselau, A.; Wallis, K. Comparative studies on 3-oxo acid coenzyme A transferase from various rat tissues (1974), Biochem. J., 142, 619-627.
[Russell 1982] Russell, J.J.; Patel, M.S. Purification and properties of succinyl-CoA:3-oxo-acid CoA-transferase from rat brain (1982), J. Neurochem., 38, 1446-1452.
[Fenselau 1974b] Fenselau, A.; Wallis, K. Ketone body usage by mammals. Acetoacetate substrate inhibition of CoA transferase from various rat tissues (1974), Life Sci., 15, 811-818.
[Fenselau 1975] Fenselau, A.; Wallis, K. Ping-pong chromatography. A novel purification of CoA-transferase (1975), Biochem. Biophys. Res. Commun., 62, 350-356.
[Hanson 1981] Hanson, P.J.; Carrington, J.M. Activity of 3-oxo acid CoA-transferase, D-3-hydroxybutyrate dehydrogenase, hexokinase and carnitine palmitoyltransferase in the stomach and small and large intestine of the rat (1981), Biochem. J., 200, 349-355.
[Haney 1984] Haney, P.M.; Bolinger, L.; Raefsky, C.; Patel, M.S. Turnover of succinyl-CoA:3-oxoacid CoA-transferase in glioma and neuroblastoma cells. Specific influence of acetoacetate in neuroblastoma cells (1984), Biochem. J., 224, 67-74.
[Fenselau 1974c] Fenselau, A.; Wallis, K. Substrate specificity and mechanism of action of acetoacetate coenzyme A transferase from rat heart (1974), Biochemistry, 13, 3884-3889.
[Sharp 1978] Sharp, J.A.; Edwards, M.R. Purification and properties of succinyl-coenzyme A-3-oxo acid coenzyme A-transferase from sheep kidney (1978), Biochem. J., 173, 759-765.
[Sharp 1983] Sharp, J.A.; Edwards, M.R. Initial-velocity kinetics of succinoyl-coenzyme A-3-oxo acid coenzyme A-transferase from sheep kidney (1983), Biochem. J., 213, 179-185.
[Berry 2001] Berry, G.T.; Fukao, T.; Mitchell, G.A.; Mazur, A.; Ciafre, M.; Gibson, J.; Kondo, N.; Palmieri, M.J. Neonatal hypoglycaemia in severe succinyl-CoA: 3-oxoacid CoA-transferase deficiency (2001), J. Inherit. Metab. Dis., 24, 587-595.
[Corthesy-Theulaz 1997] Corthesy-Theulaz, I.E.; Bergonzelli, G.E.; Henry, H.; Bachmann, D.; Schorderet, D.F.; Blum, A.L.; Ornston, L.N. Cloning and characterization of Helicobacter pylori succinyl CoA:acetoacetate CoA-transferase, a novel prokaryotic member of the CoA-transferase family (1997), J. Biol. Chem., 272, 25659-25667.
[Kassovska-Bratinova 1996] Kassovska-Bratinova, S.; Fukao, T.; Song, X.Q.; Duncan, A.M.V.; Chen, H.S.; Robert, M.F.; Perez-Cerda, C.; Ugarte, M.; Chartrand, C.; et al. Succinyl CoA:3-oxoacid CoA transferase (SCOT): human cDNA cloning, human chromosomal mapping to 5p13, and mutation detection in a SCOT-deficient patient (1996), Am. J. Hum. Genet., 59, 519-528.
[Koga 2000] Koga, M.; Tanaka, H.; Yomogida, K.; Nozaki, M.; Tsuchida, J.; Ohta, H.; Nakamura, Y.; Masai, K.; Yoshimura, Y.; Yamanaka, M.; Iguchi, N.; Nojima, H.; Matsumiya, K.; Okuyama, A.; Nishimune, Y. Isolation and characterization of a haploid germ cell-specific novel complementary deoxyribonucleic acid; testis-specific homologue of succinyl CoA:3-Oxo acid CoA transferase (2000), Biol. Reprod., 63, 1601-1609.
[Lloyd 2001] Lloyd, A.J.; Shoolingin-Jordan, P.M. dimeric pig heart succinate-coenzyme A transferase zses only one subunit to support catalysis (2001), Biochemistry, 40, 2455-2467.
[Marcondes 2001] Marcondes, S.; Turko, I.V.; Murad, F. Nitration of succinyl-CoA:3-oxoacid CoA-transferase in rats after endotoxin administration (2001), Proc. Natl. Acad. Sci. USA, 98, 7146-7151.
[Rochet 1994] Rochet, J.C.; Bridger, W.A. Identification of glutamate 344 as the catalytic residue in the active site of pig heart CoA transferase (1994), Protein Sci., 3, 975-981.
[Rochet 2000] Rochet, J.C.; Brownie, E.R.; Oikawa, K.; Hicks, L.D.; Fraser, M.E.; James, M.N.; Kay, C.M.; Bridger, W.A.; Wolodko, W.T. Pig heart CoA transferase exists as two oligomeric forms separated by a large kinetic barrier (2000), Biochemistry, 39, 11291-11302.
[Rochet 1997] Rochet, J.C.; Oikawa, K.; Hicks, L.D.; Kay, C.M.; Bridger, W.A.; Wolodko, W.T. Productive interactions between the two domains of pig heart CoA transferase during folding and assembly (1997), Biochemistry, 36, 8807-8820.
[Song 1997] Song, X.Q.; Fukao, T.; Mitchell, G.A.; Kassovska-Bratinova, S.; Ugarte, M.; Wanders, R.J.; Hirayama, K.; Shintaku, H.; Churchill, P.; Watanabe, H.; Orii, T.; Kondo, N. Succinyl-CoA:3-ketoacid coenzyme A transferase (SCOT): development of an antibody to human SCOT and diagnostic use in hereditary SCOT deficiency (1997), Biochim. Biophys. Acta, 1360, 151-156.
[Song 1998] Song, X.Q.; Fukao, T.; Watanabe, H.; Shintaku, H.; Hirayama, K.; Kassovska-Bratinova, S.; Kondo, N.; Mitchell, G.A. Succinyl-CoA:3-ketoacid CoA transferase (SCOT) deficiency: two pathogenic mutations, V133E and C456F, in Japanese siblings (1998), Hum. Mutat., 12, 83-88.
[Tanaka 2002] Tanaka, H.; Kohroki, J.; Iguchi, N.; Onishi, M.; Nishimune, Y. Cloning and characterization of a human orthologue of testis-specific succinyl CoA: 3-oxo acid CoA transferase (Scot-t) cDNA (2002), Mol. Hum. Reprod., 8, 16-23.
[Turko 2001] Turko, I.V.; Marcondes, S.; Murad, F. Diabetes-associated nitration of tyrosine and inactivation of succinyl-CoA:3-oxoacid CoA-transferase (2001), Am. J. Physiol., 281, H2289-H2294.
[Whitty 1995] Whitty, A.; Fierke, C.A.; Jencks, W.P. Role of binding energy with coenzyme A in catalysis by 3-oxoacid coenzyme A transferase (1995), Biochemistry, 34, 11678-11689.
[Coros 2004] Coros, A.M.; Swenson, L.; Wolodko, W.T.; Fraser, M.E. Structure of the CoA transferase from pig heart to 1.7 A resolution (2004), ACTA CRYSTALLOGR. SECT. D, 60, 1717-1725.
[El Midaoui 2005] El Midaoui, A.; Chiasson, J.L.; Tancrede, G.; Nadeau, A. Physical training reverses defect in 3-ketoacid CoA-transferase activity in skeletal muscle of diabetic rats (2005), Am. J. Physiol., 288, E748-752.
[Ohnuki 2005] Ohnuki, M.; Takahashi, N.; Yamasaki, M.; Fukui, T. Different localization in rat brain of the novel cytosolic ketone body-utilizing enzyme, acetoacetyl-CoA synthetase, as compared to succinyl-CoA:3-oxoacid CoA-transferase (2005), Biochim. Biophys. Acta, 1729, 147-153.
[Fukao 2004] Fukao, T.; Shintaku, H.; Kusubae, R.; Zhang, G.X.; Nakamura, K.; Kondo, M.; Kondo, N. Patients homozygous for the T435N mutation of succinyl-CoA:3-ketoacid CoA Transferase (SCOT) do not show permanent ketosis (2004), Pediatr. Res., 56, 858-863.
[Tammam 2007] Tammam, S.D.; Rochet, J.C.; Fraser, M.E. Identification of the cysteine residue exposed by the conformational change in pig heart succinyl-CoA:3-ketoacid coenzyme A transferase on binding coenzyme A (2007), Biochemistry, 46, 10852-10863.
[Yamada 2007] Yamada, K.; Fukao, T.; Zhang, G.; Sakurai, S.; Ruiter, J.P.; Wanders, R.J.; Kondo, N. Single-base substitution at the last nucleotide of exon 6 (c.671G>A), resulting in the skipping of exon 6, and exons 6 and 7 in human succinyl-CoA:3-ketoacid CoA transferase (SCOT) gene (2007), Mol. Genet. Metab., 90, 291-297.
[Stols 2007] Stols, L.; Zhou, M.; Eschenfeldt, W.H.; Millard, C.S.; Abdullah, J.; Collart, F.R.; Kim, Y.; Donnelly, M.I. New vectors for co-expression of proteins: structure of Bacillus subtilis ScoAB obtained by high-throughput protocols (2007), Protein Expr. Purif., 53, 396-403.
[Rebrin 2007] Rebrin, I.; Bregere, C.; Kamzalov, S.; Gallaher, T.K.; Sohal, R.S. Nitration of tryptophan 372 in succinyl-CoA:3-ketoacid CoA transferase during aging in rat heart mitochondria (2007), Biochemistry, 46, 10130-10144.
[Fukao 2007] Fukao, T.; Kursula, P.; Owen, E.P.; Kondo, N. Identification and characterization of a temperature-sensitive R268H mutation in the human succinyl-CoA:3-ketoacid CoA transferase (SCOT) gene (2007), Mol. Genet. Metab., 92, 216-221.
[Orii 2008] Orii, K.E.; Fukao, T.; Song, X.Q.; Mitchell, G.A.; Kondo, N. Liver-specific silencing of the human gene encoding succinyl-CoA: 3-ketoacid CoA transferase (2008), Tohoku J. Exp. Med., 215, 227-236.
[MacDonald 2009] MacDonald, M.J.; Longacre, M.J.; Langberg, E.C.; Tibell, A.; Kendrick, M.A.; Fukao, T.; Ostenson, C.G. Decreased levels of metabolic enzymes in pancreatic islets of patients with type 2 diabetes (2009), Diabetologia, 52, 1087-1091.
[Bregere 2009] Bregere, C.; Rebrin, I.; Gallaher, T.K.; Sohal, R.S. Effects of age and calorie restriction on tryptophan nitration, protein content, and activity of succinyl-CoA:3-ketoacid CoA transferase in rat kidney mitochondria (2009), Free Radic. Biol. Med., 48, 609-618.
[Skinner 2009] Skinner, R.; Trujillo, A.; Ma, X.; Beierle, E. Ketone bodies inhibit the viability of human neuroblastoma cells (2009), J. Pediatr. Surg., 44, 212-216.
[Bregere 2008] Bregere, C.; Rebrin, I.; Sohal, R.S. Detection and characterization of in vivo nitration and oxidation of tryptophan residues in proteins (2008), Methods Enzymol., 441, 339-349.
[Coker 2010] Coker, S.F.; Lloyd, A.J.; Mitchell, E.; Lewis, G.R.; Coker, A.R.; Shoolingin-Jordan, P.M. The high-resolution structure of pig heart succinyl-CoA:3-oxoacid coenzyme A transferase (2010), Acta Crystallogr. Sect. D, 66, 797-805.
[Hasan 2010] Hasan, N.M.; Longacre, M.J.; Seed Ahmed, M.; Kendrick, M.A.; Gu, H.; Ostenson, C.G.; Fukao, T.; MacDonald, M.J. Lower succinyl-CoA:3-ketoacid-CoA transferase (SCOT) and ATP citrate lyase in pancreatic islets of a rat model of type 2 diabetes: knockdown of SCOT inhibits insulin release in rat insulinoma cells (2010), Arch. Biochem. Biophys., 499, 62-68.
[Fraser 2010] Fraser, M.E.; Hayakawa, K.; Brown, W.D. Catalytic role of the conformational change in succinyl-CoA:3-oxoacid CoA transferase on binding CoA (2010), Biochemistry, 49, 10319-10328.
[Fukao 2011] Fukao, T.; Sass, J.O.; Kursula, P.; Thimm, E.; Wendel, U.; Ficicioglu, C.; Monastiri, K.; Guffon, N.; Bari?, I.; Zabot, M.T.; Kondo, N. Clinical and molecular characterization of five patients with succinyl-CoA:3-ketoacid CoA transferase (SCOT) deficiency (2011), Biochim. Biophys. Acta, 1812, 619-624.
[Zhang 2013] Zhang, M.; Xu, H.Y.; Wang, Y.C.; Shi, Z.B.; Zhang, N.N. Structure of succinyl-CoA:3-ketoacid CoA transferase from Drosophila melanogaster (2013), Acta Crystallogr. Sect. F, 69, 1089-1093.
[Cong 2013] Cong, W.; Ma, W.; Zhao, T.; Zhu, Z.; Wang, Y.; Tan, Y.; Li, X.; Jin, L.; Cai, L. Metallothionein prevents diabetes-induced cardiac pathological changes, likely via the inhibition of succinyl-CoA:3-ketoacid coenzyme A transferase-1 nitration at Trp(374) (2013), Am. J. Physiol. Endocrinol. Metab., 304, E826-E835.
[Shafqat 2013] Shafqat, N.; Kavanagh, K.L.; Sass, J.O.; Christensen, E.; Fukao, T.; Lee, W.H.; Oppermann, U.; Yue, W.W. A structural mapping of mutations causing succinyl-CoA:3-ketoacid CoA transferase (SCOT) deficiency (2013), J. Inherit. Metab. Dis., 36, 983-987.
[Yang 2018] Yang, S.D.; Ahn, S.H.; Kim, J.I. 3-Oxoacid CoA transferase 1 as a therapeutic target gene for cisplatin-resistant ovarian cancer (2018), Oncol. Lett., 15, 2611-2618 .